MNXR171157: reaction in the MetaNetX namespace

Reaction: tetradecamide (MNXM62834) + glyoxylate (MNXM69) = N-tetradecanoyl-(2S)-hydroxyglycine (MNXM746801)
Mass and charge balanced.
Compounds:
- tetradecamide (MNXM62834; chebi:137125), C14H29NO, charge 0, SMILES CCCCCCCCCCCCCC(N)=O
- glyoxylate (MNXM69; chebi:36655), C2HO3, charge -1, SMILES O=CC(=O)[O-]
- N-tetradecanoyl-(2S)-hydroxyglycine (MNXM746801; chebi:142694), C16H30NO4, charge -1, SMILES CCCCCCCCCCCCCC(=O)N[C@@H](O)C(=O)[O-]

The same reaction in each source database:
- Rhea 58632: N-tetradecanoyl-(2S)-hydroxyglycine = tetradecamide + glyoxylate
